MNXR135102: Fatty acid:oxygen 1-oxidoreductase

Reaction: glycolate + NADP(+) = O2 + NADPH + Carboxylic acid
Not balanced or not checked.
Compounds:
- glycolate (MNXM222; chebi:29805), C2H3O3, charge -1, SMILES O=C([O-])CO
- NADP(+) (MNXM5; chebi:58349), C21H25N7O17P3, charge -3, SMILES NC(=O)C1=CC=C[N+]([C@@H]2O[C@H](COP(=O)([O-])OP(=O)([O-])OC[C@H]3O[C@@H](N4C=NC5=C4N=CN=C5N)[C@H](OP(=O)([O-])[O-])[C@@H]3O)[C@@H](O)[C@H]2O)=C1
- O2 (MNXM735438; chebi:15379), O2, charge 0, SMILES O=O
- NADPH (MNXM738702; chebi:57783), C21H26N7O17P3, charge -4, SMILES NC(=O)C1=CN([C@@H]2O[C@H](COP(=O)([O-])OP(=O)([O-])OC[C@H]3O[C@@H](N4C=NC5=C4N=CN=C5N)[C@H](OP(=O)([O-])[O-])[C@@H]3O)[C@@H](O)[C@H]2O)C=CC1
- Carboxylic acid (MNXM739620; seedM:cpd00049), CHO2*, charge 0, SMILES [*]C(=O)O[H]
EC numbers: 1.14.15.3 (alkane 1-monooxygenase)

The same reaction in each source database:
- ModelSEED rxn05986 (Fatty acid:oxygen 1-oxidoreductase): NADPH + O2 + Carboxylic acid = NADP + omega-Hydroxy fatty acid
